Compound: 1(2H)-Phthalazinone
KEGG compound C14473
Also called: Phthalazin-1-one; Phthalazone

[Properties]
Formula: C8H6N2O
Exact mass: 146.0480
Mol weight: 146.15

[Cross-references]
CAS: 119-39-1
PubChem: 17395473
ChEBI: 34023
NIKKAJI: J36.830J
